Glycolysis in Borrelia garinii subsp. bavariensis (strain ATCC BAA-2496 / DSM 23469 / PBi) (Borreliella bavariensis)

Class: Carbohydrate degradation

Sub-pathway: D-glyceraldehyde 3-phosphate and glycerone phosphate from D-glucose
Step 2 of 4: Glucose-6-phosphate isomerase, gene pgi (BG0752), UniProt Q660E3, EC 5.3.1.9
  alpha-D-glucose 6-phosphate = beta-D-fructose 6-phosphate [RHEA:11816]
  Location: Cytoplasm
  Function: Catalyzes the reversible isomerization of glucose-6-phosphate to fructose-6-phosphate.
  Evidence for the pathway: by sequence model

Sub-pathway: D-glyceraldehyde 3-phosphate from glycerone phosphate
Step 1 of 1: Triosephosphate isomerase, gene tpiA (BG0054), UniProt Q662V9, EC 5.3.1.1
  D-glyceraldehyde 3-phosphate = dihydroxyacetone phosphate [RHEA:18585]
  Location: Cytoplasm
  Function: Involved in the gluconeogenesis. Catalyzes stereospecifically the conversion of dihydroxyacetone phosphate (DHAP) to D-glyceraldehyde-3-phosphate (G3P).
  Evidence for the pathway: by sequence model

Sub-pathway: pyruvate from D-glyceraldehyde 3-phosphate
Step 2 of 5: Phosphoglycerate kinase, gene pgk (BG0055), UniProt Q662V8, EC 2.7.2.3
  (2R)-3-phosphoglycerate + ATP = (2R)-3-phospho-glyceroyl phosphate + ADP [RHEA:14801]
  Location: Cytoplasm
  Evidence for the pathway: by sequence model
Step 3 of 5: 2,3-bisphosphoglycerate-dependent phosphoglycerate mutase, gene gpmA (BG0681), UniProt Q660L2, EC 5.4.2.11
  (2R)-2-phosphoglycerate = (2R)-3-phosphoglycerate [RHEA:15901]
  Evidence for the pathway: by sequence model
Step 4 of 5: Enolase, gene eno (BG0338), UniProt Q661T0, EC 4.2.1.11
  (2R)-2-phosphoglycerate = phosphoenolpyruvate + H2O [RHEA:10164]
  Cofactors: Mg(2+)
  Location: Cytoplasm. Secreted. Cell surface
  Evidence for the pathway: by sequence model
